Causal activity model. Organism: Mus musculus.

1. activity of Fam168b [mutant phenotype: PMID 20716133]
   is causally upstream of or within neurogenesis [mutant phenotype: PMID 20716133]

2. activity of Fam168b [direct assay: PMID 20716133]
   occurs in: neuron [PMID 20716133]

3. activity of Fam168b [direct assay: PMID 20716133]
   occurs in: membrane [PMID 20716133]

4. activity of Cdc27 [mutant phenotype: PMID 20716133]
   is causally upstream of or within neuron projection development [mutant phenotype: PMID 20716133]

5. activity of Fam168b [mutant phenotype: PMID 20716133]
   is causally upstream of or within neuron differentiation [mutant phenotype: PMID 20716133]

6. activity of Fam168b [mutant phenotype: PMID 20716133]
   is causally upstream of or within gene expression [mutant phenotype: PMID 20716133]

7. activity of Fam168b [mutant phenotype: PMID 20716133]
   is causally upstream of or within axonogenesis [mutant phenotype: PMID 20716133]

8. protein binding, enabled by Fam168b [physical interaction: PMID 20716133]

9. protein binding, enabled by Cdc27 [physical interaction: PMID 20716133]

Gene products: Cdc27, Fam168b

Model: Fam168b, Cdc27 mouse PMID:20716133